# Protocadherin alpha-C1 (gene PCDHAC1, UniProt Q9H158, HMDBP07908, locus 5q31); also called PCDH-alpha-C1

Organism: Homo sapiens
Location: Cell membrane; Single-pass type I membrane protein
General function: Involved in calcium ion binding
Specific function: Potential calcium-dependent cell-adhesion protein. May be involved in the establishment and maintenance of specific neuronal connections in the brain
Domains: Cadherin (PF00028), Cadherin_2 (PF08266)

## Associated metabolites
Calcium

## Gene Ontology
Component: cell part; membrane; plasma membrane
Function: ion binding; cation binding; metal ion binding; binding; calcium ion binding
Process: cellular process; cell adhesion; cell-cell adhesion; homophilic cell adhesion

## References
PMID 10380929